# Kir4.1-dystrobrevin complex, retinal Mueller cells

Organism: Rattus norvegicus
Source: CORUM
Cell line: retinal Mueller cells
Purification: coimmunoprecipitation; cross-linking studies
Reference: PMID 16206160

The authors describe that interactions between the DGC, Kir4.1, and AQP4 may influence the efficiency of the glial (K+)o buffering function.

Subunits (2):
- Kcnj10 (potassium inwardly-rectifying channel, subfamily J, member 10): ATP-sensitive inward rectifier potassium channel 10
- Dtnb (dystrobrevin, beta): Dystrobrevin beta

Functions: cation transmembrane transporter activity; cation transport; ion channel activity; plasma membrane
